Pathway: L-proline biosynthesis
Organism: Chloroflexus aurantiacus (strain ATCC 29364 / DSM 637 / Y-400-fl)

Class: Amino-acid biosynthesis

Sub-pathway: L-glutamate 5-semialdehyde from L-glutamate
Step 2 of 2: Gamma-glutamyl phosphate reductase, gene proA (Chy400_1753), UniProt B9LE47, EC 1.2.1.41
  L-glutamate 5-semialdehyde + phosphate + NADP(+) = L-glutamyl 5-phosphate + NADPH + H(+) [RHEA:19541]
  Location: Cytoplasm
  Function: Catalyzes the NADPH-dependent reduction of L-glutamate 5-phosphate into L-glutamate 5-semialdehyde and phosphate. The product spontaneously undergoes cyclization to form 1-pyrroline-5-carboxylate.
  Evidence for the pathway: by sequence model
